5-(methylsulfanyl)-2,3-dioxopentyl phosphate(2-) (Homo sapiens): relations recorded in Recon X
These relations were computed from reaction records, so a cited paper may support only one of the underlying steps.

5-(methylsulfanyl)-2,3-dioxopentyl phosphate(2-) is produced from S-methyl-5-thio-D-ribulose 1-phosphate(2-) [PMID 2543672].
5-(methylsulfanyl)-2,3-dioxopentyl phosphate(2-) is used to produce 4-methylthio-2-oxobutanoate [PMID 2543672]; formate [PMID 2543672].